# LIN28B
Organism: Homo sapiens
Identifier: Q6ZN17
Protein name: Protein lin-28 homolog B

Regulation collected from pathway and interaction resources:
TRIM71 (E3 ubiquitin-protein ligase TRIM71) inhibits LIN28B [HINT, SIGNOR; PMID 24602972, 33961781]
PRKCB (Protein kinase C beta type) acts on LIN28B [PhosphoSite, REACH, Sparser; PMID 33107691]
Signalling regulators without a cited paper, each activates LIN28B: MAX, MYC [Wang]
DACH1 (Dachshund homolog 1) induces transcription of LIN28B [NTNU.Curated; PMID 20937839]
TBP (TATA-box-binding protein) induces transcription of LIN28B [ExTRI, ReMap, SIGNOR, TRRUST, DoRothEA confidence A; PMID 23494474]
hsa-let-7a-3p targets the mRNA of LIN28B [miRTarBase; PMID 32046465]
hsa-let-7b-5p targets the mRNA of LIN28B [miRTarBase; PMID 16971064]
hsa-miR-125b targets the mRNA of LIN28B [miRTarBase; PMID 20827722]
hsa-miR-152-3p targets the mRNA of LIN28B [miRTarBase; PMID 31609010]
hsa-miR-203a-3p targets the mRNA of LIN28B [miRTarBase; PMID 28218277]
hsa-miR-26a-5p targets the mRNA of LIN28B [miRTarBase; PMID 26787543]
hsa-miR-379-5p targets the mRNA of LIN28B [miRTarBase; PMID 31907362]
hsa-miR-4500 targets the mRNA of LIN28B [ncRDeathDB; PMID 25277326]
hsa-miR-99b-5p targets the mRNA of LIN28B [miRTarBase; PMID 34998954]
Phosphorylation at Ser243 by PRKCB [PhosphoSite, REACH, Sparser; PMID 33107691]

Intercellular roles and location: intracellular